EC 1.8.1.19: sulfide dehydrogenase

Class: Oxidoreductases (EC 1.-.-.-) > Acting on a sulfur group of donors (EC 1.8.-.-) > With NAD(+) or NADP(+) as acceptor (EC 1.8.1.-)
Reaction catalysed:
- n sulfur + hydrogen sulfide + NADP(+) = (n+1) sulfur + NADPH
Rhea reactions: n sulfur + hydrogen sulfide + NADP(+) = (n+1) sulfur + NADPH (RHEA:38451)
Comments:
- In the archaeon Pyrococcus furiosus the enzyme is involved in the oxidation of NADPH which is produced in peptide degradation.
- The enzyme also catalyzes the reduction of sulfur with lower activity.
Cofactors recorded on its proteins: FAD (2), [3Fe-4S] cluster (1), [4Fe-4S] cluster (1), [2Fe-2S] cluster (1)

Swiss-Prot proteins (2 in 1 organisms):
- Pyrococcus furiosus (strain ATCC 43587 / DSM 3638 / JCM 8422 / Vc1): sudA (Q8U195), sudB (Q8U194)
